Pathway figure: Natural products play a role in intervening in CRC by targeting signalling pathways such as Nrf2, GPX4, NLRP3, RIPK1, and RIPK3 and regulating different forms of cell death mechanisms such as Ferroptosis, Pyroptosis and Necroptosis
Paper: Natural products target programmed cell death signaling mechanisms to treat colorectal cancer. Ya Zheng, et al. Front Pharmacol. 2025;16(NA). PMC12058791, F4
Text mining of the figure suggests these Homo sapiens genes: FADD, RIPK3, RIPK1, STEAP3, GSS, GPX4, NLRP1, NLRC4, AIM2, NLRP3, MLKL, GSDMD

Caption: Natural products play a role in intervening in CRC by targeting signalling pathways such as Nrf2, GPX4, NLRP3, RIPK1, and RIPK3 and regulating different forms of cell death mechanisms such as Ferroptosis, Pyroptosis and Necroptosis. Created with Biorender.com
